Candidate Homo sapiens genes, from OCR of the figure and alias matching: INSR, PDK1, GRB2, TSC2, TSC1, RHEB, BAD

Caption: The insulin signaling pathway
Paper: Obesity and cancer, a case for insulin signaling. Y Poloz, et al. Cell Death Dis. 2015 Dec;6(12):e2037. PMC4720912, Figure 2
Pathway figure: Insulin signaling pathway
